Relations of Homo sapiens CASQ2 in PhosphoSitePlus, through Pathway Commons

CASQ2 has its phosphorylation controlled by CSNK2A1 [PMID 21416293, 22673903].